Reaction class: C8x-C8y:*-O5x:C8y+C8y-C8y+C8y; N5x-N4x:*-*:C8y+C8y-C8y+C8y
KEGG reaction class RC02290 (atom-type changes at the reaction centre, the different atoms and the matched atoms)

Substrate-product pairs:
* Pumiloside / Deoxypumiloside

Reactions:
* Pumiloside <=> Deoxypumiloside (R08489)
